Reaction: NADP+ + (S)-2-Butanol <-> H+ + NADPH + 2-Butanone (SABIO-RK)
MetaNetX Reaction: MNXR133532

Mus musculus: carbonyl reductase (NADPH) (EC 1.1.1.184).
  - (S)-2-Butanol + NADP+ => 2-Butanone + H+ + NADPH; rate law Michaelis-Menten; pH 7, 25 °C; concentration(NADP+) 0.00025 M, Vmax/Km((S)-2-Butanol) 0.01233 katal M^-1 g^-1, Km((S)-2-Butanol) 0.00011 M, Vmax 1.233e-05 katal g^-1
Pyrococcus furiosus: alcohol dehydrogenase (EC 1.1.1.1), adhA (O73949). Source: Genetic and biochemical characterization of a short-chain alcohol dehydrogenase from the hyperthermophilic archaeon Pyrococcus furiosus (PMID 11358525).
  - (S)-2-Butanol + NADP+ => H+ + 2-Butanone + NADPH